MNXR181243: alcohol dehydrogenase [NAD(P)+]

Reaction: NADH (MNXM10) + Phellandral (MNXM74856) = (4R)-ipsdienol (MNXM30116) + NAD(+) (MNXM8)
Not balanced or not checked.
Compounds:
- NADH (MNXM10; chebi:57945), C21H27N7O14P2, charge -2, SMILES NC(=O)C1=CN([C@@H]2O[C@H](COP(=O)([O-])OP(=O)([O-])OC[C@H]3O[C@@H](N4C=NC5=C4N=CN=C5N)[C@H](O)[C@@H]3O)[C@@H](O)[C@H]2O)C=CC1
- Phellandral (MNXM74856; chebi:167401), C10H16O, charge 0, SMILES CC(C)C1CC=C(C=O)CC1
- (4R)-ipsdienol (MNXM30116; chebi:84970), C10H16O, charge 0, SMILES C=CC(=C)C[C@@H](O)C=C(C)C
- NAD(+) (MNXM8; chebi:57540), C21H26N7O14P2, charge -1, SMILES NC(=O)C1=CC=C[N+]([C@@H]2O[C@H](COP(=O)([O-])OP(=O)([O-])OC[C@H]3O[C@@H](N4C=NC5=C4N=CN=C5N)[C@H](O)[C@@H]3O)[C@@H](O)[C@H]2O)=C1
EC numbers: 1.1.1.71 (alcohol dehydrogenase [NAD(P)(+)])

The same reaction in each source database:
- ModelSEED rxn35907 (alcohol dehydrogenase [NAD(P)+]; ALCOHOL-DEHYDROGENASE-NADP+-RXN.c.metaexp.CPD-12467_CPD-8835_NAD_NADH; alcohol dehydrogenase [NAD(P)]; alcohol:NAD(P)+ oxidoreductase; aldehyde reductase (NADPH/NADH); retinal reductase): NAD + H+ + (+)-ipsdienol = NADH + 4-isopropylcyclohexenecarbaldehyde
